Organism: Bos taurus
Type: enzyme
General function: Involved in electron carrier activity

Associated metabolites
FAD

Protein: NADPH oxidase 4 (UniProt Q6V1P7, BMDBP00874)